Relations of Homo sapiens noradrenaline in Recon X, through Pathway Commons
The pairs below are inferred automatically from reactions and complexes. Any citations are for those, not for the pair itself.

noradrenaline is produced from 4,6,7-Trihydroxy-1,2,3,4-tetrahydroisoquinoline [PMID 8891913]; L-ascorbate; dopaminium(1+).
noradrenaline is used to produce 3,4-dihydroxymandelaldehyde [PMID 8920635, 9653080, 15035803]; 4,6,7-Trihydroxy-1,2,3,4-tetrahydroisoquinoline [PMID 8891913]; L-Normetanephrine; Noradrenochrome; S-adenosyl-L-homocysteine; adenosine 3',5'-bismonophosphate(4-) [PMID 11535246, 15293241]; adrenaline; ammonium [PMID 8920635, 9653080, 15035803]; hydrogen peroxide [PMID 8920635, 9653080, 15035803].
noradrenaline reacts with 3'-phosphonato-5'-adenylyl sulfate(4-) [PMID 11535246, 15293241]; S-adenosyl-L-methionine; formaldehyde [PMID 8891913].